Caption: Effects of GCs on skeletal muscle cells. GCs bind to their receptor (GC receptor, or GR) and lead to protein catabolism (involving increased myostatin production) and amino acids release. Glycogen synthesis is reduced through increased GSK3 and reduced GC. Finally, insulin resistance is also induced by GCs through reduced Akt, GLUT4, and IR pathway.
Paper: Molecular Mechanisms of Glucocorticoid-Induced Insulin Resistance. Carine Beaupere, et al. Int J Mol Sci. 2021 Jan;22(2):623. PMC7827500, F4
Pathway figure: GCs on skeletal muscle cells
